YKE2 (SGD:S000004190)
GO-CAM causal activity model. Organism: Saccharomyces cerevisiae S288C.

Annotated activities:
- YKE2 acts in protein folding [mutant phenotype: PMID 9463374]
- YKE2 acts in tubulin complex assembly [mutant phenotype: PMID 9463374]
- YKE2 acts in positive regulation of transcription elongation by RNA polymerase II [genetic interaction: PMID 24068951]
- YKE2 has tubulin binding [direct assay: PMID 9463374]
Other statements:
- YKE2 (located in cytoplasm) [direct assay: PMID 9463374]
- YKE2 (part of prefoldin complex) [physical interaction: PMID 9463374]